(3R)-linalool biosynthesis

Organisms with evidence: Artemisia annua, Lavandula angustifolia, Mentha aquatica, Solanum lycopersicum
Source: PlantCyc 17.0

Reactions in order:
1. prenyl pyrophosphate + 3-methylbut-3-en-1-yl pyrophosphate => geranyl pyrophosphate + pyrophosphate (EC 2.5.1.1; GPPSYN-RXN)
   enzyme: dimethylallyltranstransferase [Arabidopsis thaliana], encoded by FPS1 (AT5G47770); evidence: PMID 8631820, 7858223. Note: The Arabidopsis thaliana gene FPS1 was shown to complement the mutant phenotype of the Saccharomyces cerevisiae mutant strain CC25 which bears a leaky mutation (erg20) preventing the condensation of GPP with IPP to form FPP, resulting in a lethal phenotype. The complementation experiment therefore demonstrates the ability of FPS to catalyze the conversion of GPP into FPP. Moreover, the Arabidopsis gene was also able to complement another S. cerevisiae mutant strain (DD163) where the FPP synthase gene was fully disrupted, showing that the FPS1 catalyzes both IPP condensation steps.
   enzyme: geranylpyrophosphate synthase [Arabidopsis thaliana], encoded by GPPS (AT2G34630); evidence: PMID 11069698. Note: The Arabidopsis thaliana protein encoded by the GPPS gene was expressed in E. coli. Extracts of the bacteria recombinantly expressing the heterologous protein were shown to catalyze the condensation of DMAPP and IPP into GPP. The protein fused to the reporter GFP was shown to localize in the chloroplasts of Arabidopsis leaves. The enzyme was not able to accept any other allylic diphosphate substrates (GPP, FPP, GGPP) for prenyl condensation.
   enzyme: geranyl pyrophosphate synthase [Capsicum annuum], encoded by GGPS1-C; located in plastid; evidence: PMID 1303794, 7888631. Note: The enzyme was isolated by affinity chromatography and purified to homogeneity from Capsicum chromoplasts. It is a homodimeric enzyme. In chromoplasts, this protein behaves as an integral component of the phytoene synthase complex involved in superpathway of carotenoid biosynthesis in plants. The enzyme is devoid of isopentenyl pyrophosphate isomerase activity.
   enzyme: Z,Z-farnesyl pyrophosphate synthase [Solanum habrochaites], encoded by zFPS; evidence: PMID 19155349. Note: A cDNA clone was isolated from the glandular trichomes of Wild tomato Solanum habrochaites. The cDNA encodes a protein that can catalyze the conversion of 3-methylbut-3-en-1-yl pyrophosphate and prenyl pyrophosphate into (2Z,6Z)-farnesyl pyrophosphate. This gene bears homology to kaurene synthases and co-segrgates with SBS (santalene and bergamotene synthase). It is specifically expressed in the trichomes.
   enzyme: geranyl diphosphate synthase [Clarkia breweri], encoded by G-15940; evidence: PMID 11848932, 15031409. Note: GPP synthase (GPPS) catalyzes the synthesis of the C10 monoterpene geranyl diphosphate (GPP) from the C5 compounds isopentenyl diphosphate and dimethylallyl diphosphate. Clarkia breweri has a floral scent rich in monoterpenes and possesses a heterodimeric GPPS similar to the one reported from Mentha x piperita (peppermint). A cDNA encoding the small subunit of the enzyme was isolated from Clarkia breweri and shown to have 45% amino acid sequence identity to the Mentha x piperita GPPS small subunit. The Clarkia breweri small subunit was coexpressed with the large subunit from Mentha x piperita and had geranyl diphosphate synthase activity.
   enzyme: geranyl pyrophosphate synthase [Hevea brasiliensis], encoded by hbgg; evidence: PMID 12531482. Note: A cDNA of Hevea brasiliensis (hggp) was shown to encode for a protein with geranylgeranyl diphosphate synthase activity (GGPP synthase). The protein, expressed in E.coli and purified, has a broad pH profile with a wide optimum range around 8-9. The enzyme is inactive when assayed in metal-free buffer, and the activity is recovered upon addition of Mg2+ or Mn2+ to the reaction mixture (optima: 5 mM and 0.1 mM, respectively). The enzyme is predicted to be targeted to the chloroplast although this assertion has not been experimentally verified.
   enzyme: geranyl pyrophosphate synthase [Mentha x piperita], gene not recorded; inhibited by alendronate, pamidronate, zoledronate (competitive), herbicide 14A, minodronate (competitive), risedronate; evidence: PMID 11733504, 10557273, 14725857. Note: A protein complex with geranylpyrophosphate synthase (GPPS) activity isolated from peppermint (Mentha x piperita) is composed of two subunits: a large subunit resembling geranylgeranyl pyrophosphate synthases, and a small subunit that does not resemble any known prenyltransferases. Neither subunit is active in prenyltransfer catalysis when expressed alone ). The complex was inactive with GPP or farnesyl pyrophosphate (FPP) as cosubstrates and was therefore devoid of FPP and GGPP synthase activity. Although the complex was initially characterized as a heterodimer, a recent study has shown that most (~ 70%) of the catalytic activity coelutes with a heterotetramer (dimer of the heterodimeric form) whilst the heterodimer accounts for the remaining activity (~ 30%). A number of hybrid complexes were generated using the small subunit of GPPS with geranylgeranyldiphosphate synthases from Taxus Canadensis and Abies grandis (which normally forms homodimers). In both cases, the presence of the GPPS small subunit conferred the ability to the hybrid complexes to catalyze mostly the production of GPP from DMAPP and IPP, suggesting that the small subunit serves to bind to and constrict the GGPPS active site cavity, thereby restricting the ability to conduct elongation beyond the C10 stage.
   enzyme: dimethylallyltranstransferase [Artemisia annua], encoded by FPS1. Note: Catalyzes the sequential condensation of isopentenyl pyrophosphate with dimethylallyl pyrophosphate to form geranylpyrophosphate which leads to the final product farnesyl pyrophosphate.
   enzyme: dimethylallyltranstransferase [Arabidopsis thaliana], encoded by FPS2 (AT4G17190); evidence: PMID 8631820
2. geranyl pyrophosphate + H2O => (3R)-linalool + pyrophosphate (EC 4.2.3.26; 4.2.3.26-RXN)
   enzyme: (R)-linalool synthase [Solanum lycopersicum], encoded by MTS1; evidence: PMID 17440821. Note: A cDNA clone was isolated from tomato (Solanum lycopersicum) leaves. The cDNA was recombinantly expressed in E.coli with one amino acid deleted from the plastid targeting peptide. The molecular mass of the expressed protein was calculated from amino acid sequence to be 70.8 kDa. The protein was shown to catalyze the conversion of geranyl diphosphate into (3R)-linalool.
   enzyme: linalool synthase [Mentha aquatica], encoded by LinS; evidence: PMID 12176064. Note: A cDNA clone was isolated from immature Bergamot mint (Mentha aquatica) leaves. The cDNA was recombinantly expressed in Escherichia coli in its truncated form, which is devoid of the transit peptide (the molecular mass of the truncated protein was determined at 64 kDa ). The protein was shown to catalyze the conversion of geranyl diphosphate into (3R)-linalool.
   enzyme: (-)-linalool synthase [Zea mays], encoded by TPS1; evidence: PMID 12481088. Note: The TPS1 gene was isolated from a maize EST library based on sequence similarities with terpene synthases from other species. This gene was characterized by heterologous expression in Escherichia coli where it was shown to encode a terpene synthase. The bacterial extract containing the heterologous protein was incubated in the presence of geranyl diphosphate, (2E,6E)-farnesyl diphosphate and geranylgeranyl diphosphate. The enzyme did not accept geranylgeranyl diphosphate as substrate. In the presence of (2E,6E)-farnesyl diphosphate, the enzyme produces three acyclic sesquiterpenes: (2E,6E)-farnesol (45%), (3R,6E)-nerolidol (29%) and (E)-β-farnesene (26%). In the presence of geranyl diphosphate, the enzyme produces two acyclic monoterpenes: (3R)-linalool and geraniol. A chiral analysis of linalool showed that it was almost exclusively in its (3R)-enantiomeric form. Divalent cations are required for activity. Mg2+ and Mn2+ ions gave substantial activity (the highest activity was obtained with Mg2+ at 5 mM). The respective Km values for Mg2+ and Mn2+ are 470 and 26 μM.
   enzyme: linalool synthase [Lavandula angustifolia], encoded by LaLins; evidence: PMID 17662687. Note: A cDNA was isolated from lavender Lavandula angustifolia leaves and flowers. The cDNA was recombinantly expressed in E.coli and the molecular weight of the protein was determined at 65.6 kDa. The protein was shown to catalyze the conversion of geranyl pyrophosphate to (3R)-linalool with enantiomeric purity of 98.5%.
   enzyme: linalool synthase [Artemisia annua], encoded by QH1; evidence: PMID 10562427. Note: This enzyme is a monoterpene synthase that catalyzes the formation of (3R)-linalool from geranyl diphosphate. Enzyme activity is located in the plastid chloroplast and it is highly expressed in leaves and not in stems or roots.
   enzyme: (3R)-linalool synthase [Picea abies], encoded by TPS-Lin; evidence: PMID 15310829. Note: A cDNA clone was isolated from the shoots of Norway spruce (Picea abies L. Karst) seedlings. The cDNA cloned and expressed into E. coli where it was tested for its terpene synthase activity in the presence of geranyl pyrophosphate, (2E,6E)-farnesyl pyrophosphate and geranylgeranyl pyrophosphate. In the presence of geranyl pyrophosphate, the enzyme predominantly catalyzed the formation (-)-linalool (96.6%), a small amount of (+)-linalool (1.6%) and trace amounts of (E)-β-ocimene (1.0%), β-myrcene (0.2%), (+)-3-carene (0.2%), and terpinolene (0.1%).

Genes (13): FPS1, GPPS, GGPS1-C, zFPS, G-15940, hbgg, FPS2, MTS1, LinS, TPS1, LaLins, QH1, TPS-Lin

Identifier: PWY-7709
Pathway class: Aroma Compound Biosynthesis; Linalool Biosynthesis
Part of: superpathway of linalool biosynthesis
Linked pathways: prenyl pyrophosphate -> mevalonate pathway I (eukaryotes and bacteria); (2E,6E)-farnesyl pyrophosphate -> methylerythritol phosphate pathway I
Expected taxonomic range: Magnoliopsida; Fungi
References: PMID 17440821, 15668008, 21488169, 11848932, 12176064, 17662687, 10562427

Summary:
General Background Linalool (3,7-dimethyl-1,6-octadien-3-ol) is an acyclic monoterpene alcohol with a pleasant fragrance associated with a diverse array of plants [PMID 7522061]. It is found in lavender, bergamot, jasmine, basil, rosemary, sage, star-anise, cinnamon, clove, nutmeg, coriander, cardamom, ginger, black pepper and mandarin, and is one of the three terpene compounds principally responsible for Muscat aroma. Linalool is a primary compound in floral scent research. Both (3R)-linalool and (3S)-linalool enantiomeric forms occur in nature. Linalool is involved as an attractant in plant interactions with pollinators, herbivores and parasitoids. It has also been shown to be induced by artificial wounding and by jasmonic acid [PMID 17440821]. The de novo synthesis of linalool has been demonstrated in floral tissues [PMID 17440821], barks and roots. Junipers, dicots and monocots emit linalool along with other monoterpenoids. Even though fungi typically do not produce monoterpenes, the de novo synthesis of linalool was demonstrate in some fungi, including the wine yeast strain, Saccharomyces cerevisiae M522, in the absence of grape derived precursors [PMID 15668008]. Recently, it has been demonstrated that linalool is a potent precursor for an advanced biofuel. It can be chemically converted to 1-methyl-cyclopent-2-enol and isobutylene. Dehydration of the alcohol gives rise to methylcyclopentadiene dimers which can be converted into a high density fuel [PMID 21488169]. About This Pathway The C10 monoterpene geranyl diphosphate (GPP) is synthesized from the C5 compounds isopentenyl diphosphate and dimethylallyl diphosphate by the action of EC 2.5.1.1, dimethylallyltranstransferase [PMID 11848932]. (3R)-linalool is produced in a single step from geranyl diphosphate by EC 4.2.3.26, R-linalool synthase. The enzyme was discovered in Mentha x piperita citrata (bergamot mint), which produces an essential oil in which (3R)-linalool and its acetate ester are the only components [PMID 12176064]. Other well-documented plants producing (3R)-linalool include Lavandula angustifolia (lavender) [PMID 17662687], the traditional Chinese medical herb Artemisia annua [PMID 10562427], and Solanum lycopersicum (tomato) [PMID 17440821].
